Candidate Homo sapiens genes, from OCR of the figure and alias matching: PTEN, BAD, MGMT, ATM, ATR, COMA
Candidate Mus musculus genes, from OCR of the figure and alias matching: Pten, Bad, ras, Och, Mgmt, Atm, Atr

Caption: Pathways and genes involved in melanoma development. Aberrantly methylated genes and signal transduction pathways frequently altered during melanoma development and/or progression. (a) Shows the MAPK and PI3K-Akt pathways; while (b) depicts the p53, Rb, retinoic acid signaling, and DNA repair pathways. Hypermethylated TSGs are marked with a red dot; the alteration induced in the downstream pathway by TSG hypermethylation is represented by a red cross. The diagrams were created by means of https://biorender.com/ (accession date 8 October 2021).
Paper: Methylation Markers in Cutaneous Melanoma: Unravelling the Potential Utility of Their Tracking by Liquid Biopsy. Valentina Aleotti, et al. Cancers (Basel). 2021 Dec;13(24):6217. PMC8699653, F2
Pathway figure: Methylation Markers in Cutaneous Melanoma: Unravelling the Potential Utility of Their Tracking by Liquid Biopsy
